Curated lipid reactions of one Homo sapiens enzyme (SwissLipids):

1. N-(15Z-tetracosenoyl)-sphing-4-enine + H2O => (15Z)-tetracosenoate + octadecasphing-4-enine (RHEA:41268)
2. N-(eicosanoyl)-sphing-4-enine + H2O => eicosanoate + octadecasphing-4-enine (RHEA:41276)
3. H2O + N-(octadecanoyl)-sphing-4-enine => octadecanoate + octadecasphing-4-enine (RHEA:41280)
4. N-(hexadecanoyl)-sphing-4-enine + H2O => octadecasphing-4-enine + hexadecanoate (RHEA:38892)
5. N-(tetradecanoyl)-sphing-4-enine + H2O => octadecasphing-4-enine + tetradecanoate (RHEA:41288)
6. N-(dodecanoyl)-sphing-4-enine + H2O => dodecanoate + octadecasphing-4-enine (RHEA:41292)
7. N-(tetracosanoyl)-sphing-4-enine + H2O => tetracosanoate + octadecasphing-4-enine (RHEA:41284)
8. N-(hexanoyl)-sphing-4-enine + H2O => hexanoate + octadecasphing-4-enine (RHEA:41296)
9. N-(9Z-octadecenoyl)-sphing-4-enine + H2O => octadecasphing-4-enine + (9Z)-octadecenoate (RHEA:41300)
10. H2O + Ceramide (d18:1(4E)) => octadecasphing-4-enine + Fatty acids (RHEA:20857)
11. H2O + Ceramide (d18:0) => octadecasphinganine + Fatty acids (RHEA:33552)

The entry described above is ACER2 (Alkaline ceramidase 2, Q5QJU3), Homo sapiens.